HK3 (Homo sapiens): relations recorded in KEGG
These relations were computed from reaction records, so a cited paper may support only one of the underlying steps.

HK3 catalyses a step that follows the step catalysed by ENTPD2; ENTPD3.
HK3 catalyses a step that precedes the step catalysed by CARNS1.